HMGN2P24 (Homo sapiens): relations recorded in Comparative Toxicogenomics Database

HMGN2P24 is affected by cadmium dichloride [PMID 26472689]; temozolomide [PMID 31758290].